Regulon: IscR regulon
Species: Clostridium nexile DSM 1787
Database: RegPrecise 3
Biological process: Iron-sulfur cluster biogenesis
Effector: Iron-sulfur cluster redox state
Regulator family: Rrf2
Regulator locus tag: CLONEX_03012
Regulog: IscR - Clostridia-3
Regulator type: Transcription factor
Regulation mode: repressor
Size: 4 genes in 1 operons
Method: comparative genomics reconstruction; positions are relative to the first gene's start codon

Regulated operons:
Operon iscR-iscS-iscU-trmU
  Site: ATAAACCCTAGTAATTCACTAGGAATTAA at -51 (score 5.9)
  iscR (CLONEX_03012): Iron-sulfur cluster assembly transcription factor IscR
  iscS (CLONEX_03011): Cysteine desulfurase (EC 2.8.1.7)
  iscU (CLONEX_03010): Iron-sulfur cluster assembly scaffold protein IscU/NifU-like
  trmU (CLONEX_03009): tRNA (5-methylaminomethyl-2-thiouridylate)-methyltransferase (EC 2.1.1.61)
